UTF1 (Homo sapiens): relations recorded in Comparative Toxicogenomics Database
Pathway Commons computed the links between genes from records about chemicals. Many just mean that two genes share a chemical or a treatment in the cited papers.

UTF1 has its expression controlled by NOG [PMID 27188386].
UTF1 is affected by Arsenic [PMID 21291286]; Resveratrol [PMID 23557933]; all-trans-retinoic acid [PMID 16604517, 17138961]; belinostat [PMID 26272509, 27188386]; benzo[a]pyrene [PMID 27901495]; dorsomorphin [PMID 27188386]; entinostat [PMID 26272509, 27188386]; fonofos [PMID 22847954]; panobinostat [PMID 26272509, 27188386]; parathion [PMID 22847954]; terbufos [PMID 22847954]; valproic acid [PMID 24383497, 24935251, 25979313, 29154799].